Text mining of the figure suggests these Homo sapiens genes: SUFU, INPP5E, AURKA

Caption: The main pathways involved in INPP5E activation. Shh signaling pathway. In the unstimulated state, patched (PTCH) localizes in the cilium membrane, inhibiting SMO entry. GLI family zinc finger (GLI) proteins are suppressed by SuFu at the ciliary tip. Upon SHH binding to PTCH, SMO repression is released, allowing its entry while PTCH remains in the cilium. SMO then represses SuFu, enabling GLI activation. Activated GLI (GLIA) translocates to the nucleus, driving target gene expression. During Hh pathway activation, phosphatidylinositol-4,5-bisphosphate 5-phosphatase E (INPP5E) helps regulate SMO and GLI2/GLI1 translocation. Moreover, INPP5E regulates GLI3 processing, possibly due to increased PI(3,4,5)P3. PIP2 and PIP3 activate the SHH signaling pathway to control downstream target gene expression. INPP5E may also influence GLI3 processing by impacting the transition zone (TZ). TKR signaling pathway: INPP5E can mediate tyrosine kinase receptor (TKR) pathway activation by regulating Aurora kinase A (AURKA) via phosphatidylinositol 4,5-bisphosphate (PIP2) control and PIP3 conversion, activating signaling cascades, including protein kinase B (AKT), glycogen synthase kinase-3 (GSK-3)β, and mammalian target of rapamycin (mTOR)C1. Subsequently, INPP5E expression is upregulated. Created in BioRender. Hakeem, A. (2024) BioRender.com/y60b182
Paper: Regulation of INPP5E in Ciliogenesis, Development, and Disease. Abdulaziz Hakeem, et al. Int J Biol Sci. 2025;21(2). PMC11705637, F4
Pathway figure: Main pathways involved in INPP5E activation
